Category: Adrenergic receptor
Organism: Homo sapiens
Source: UniProt family, subfamily

Members (9):
1. ADRA1A, ADRA1B, ADRA1D, ADRA2A, ADRA2B, ADRA2C, ADRB1, ADRB2, ADRB3